MetaCyc pathway: vestitol and sativan biosynthesis

2 reactions in ModelSEED biochemistry, ordered through shared intermediates.

1. rxn25242 | RXN-8936.c | NADPH + H+ + (-)-Medicarpin <=> NADP + Vestitol | EC 1.3.1.-
2. rxn25243 | RXN-8937.c | S-Adenosyl-L-methionine + Vestitol <=> S-Adenosyl-homocysteine + H+ + (-)-Sativan | EC 2.1.1.-

Classes: Isoflavonoid Biosynthesis; Flavonoid Biosynthesis; Phenylpropanoid Derivative Biosynthesis; Secondary Metabolite Biosynthesis